Reaction class: C1a-C1x:*-C1y:C5a-C5x; C1x-C1y:*-C1x:C1x+N1y-C1x+N1y
KEGG reaction class RC02215 (atom-type changes at the reaction centre, the different atoms and the matched atoms)

## Substrate-product pairs
* N-Methylpelletierine / Pseudopelletierine

## Reactions
* N-Methylpelletierine <=> Pseudopelletierine (R08425)
